tfap2a (ZFIN:ZDB-GENE-011212-6)
GO-CAM causal activity model. Organism: Danio rerio.

Annotated activities:
- tfap2a acts causally upstream of or within pigmentation [mutant phenotype: PMID 28249010]
- tfap2a acts causally upstream of or within embryonic cranial skeleton morphogenesis [mutant phenotype: PMID 19685247]
- tfap2a acts causally upstream of or within otic vesicle development [mutant phenotype: PMID 25781991]
- tfap2a acts causally upstream of or within regulation of DNA-templated transcription [direct assay: PMID 23382213]
- tfap2a acts causally upstream of or within skeletal system development [mutant phenotype: PMID 14985255]
- tfap2a acts causally upstream of or within retina development in camera-type eye [mutant phenotype: PMID 19685247]
- tfap2a acts causally upstream of or within otic placode formation [genetic interaction: PMID 23078916]
- tfap2a acts causally upstream of or within neural crest cell fate specification [genetic interaction: PMID 20885782]
- tfap2a acts causally upstream of or within cartilage development [genetic interaction: PMID 15944192]
- tfap2a acts causally upstream of or within neural crest cell development [genetic interaction: PMID 21963426]
- tfap2a acts causally upstream of or within ectodermal placode development [genetic interaction: PMID 23078916]
- tfap2a acts causally upstream of or within melanocyte differentiation [mutant phenotype: PMID 28249010]
- tfap2a acts causally upstream of or within neuron differentiation [mutant phenotype: PMID 14985255]
- tfap2a acts causally upstream of or within hindbrain development [mutant phenotype: PMID 14534139]
- tfap2a acts causally upstream of or within olfactory placode development [genetic interaction: PMID 23078916]
- tfap2a acts causally upstream of or within pronephric nephron tubule epithelial cell differentiation [mutant phenotype: PMID 31160420]
- tfap2a acts causally upstream of or within peripheral nervous system development [mutant phenotype: PMID 14985255]
- tfap2a acts causally upstream of or within iridophore differentiation [mutant phenotype: PMID 14699580]
- tfap2a acts causally upstream of or within ectodermal placode formation [genetic interaction: PMID 20885782]
Other statements:
- tfap2a (located in nucleus) [direct assay: PMID 22241841]